MNXR150382: acetyl-CoA:2-oxo-acid C-acetyltransferase (thioester-hydrolysing, carboxymethyl-forming)

Reaction: acetyl-CoA (MNXM1104266) + 2-Oxo acid (MNXM730326) + H2O (WATER) = 2-Alkylmalic acid (MNXM6690) + CoA (MNXM727276)
Not balanced or not checked.
EC numbers: 2.3.3.-

The same reaction in each source database:
- ModelSEED rxn14351 (acetyl-CoA:2-oxo-acid C-acetyltransferase (thioester-hydrolysing, carboxymethyl-forming); R08680; acetyl-CoA:2-oxo-acid C-acetyltransferase (thioester-hydrolysing,carboxymethyl-forming)): H2O + Acetyl-CoA + 2-Oxo acid = CoA + H+ + 2-Alkylmalic acid
